Reaction: ATP + H2O + Bilirubin beta-diglucuronide <-> ADP + Phosphate + Bilirubin beta-diglucuronide (SABIO-RK)

Homo sapiens: enzyme, ABCC2 (Q92887). Source: Transport of monoglucuronosyl and bisglucuronosyl bilirubin by recombinant human and rat multidrug resistance protein 2 (PMID 10421658).
  - H2O + ATP + Bilirubin beta-diglucuronide => Bilirubin beta-diglucuronide + ADP + Phosphate; tissue liver; rate law Michaelis-Menten; recombinant; pH 7.4, 37 °C; concentration(ATP) 0.004 M, Km(Bilirubin beta-diglucuronide) 9e-07 ± 1e-07 M, Vmax/Km(Bilirubin beta-diglucuronide) 0.0049 ± 0.0003833 l g^-1 s^-1, Vmax 4.25e-09 ± 2.833e-10 mol s^-1 g^-1, concentration(Bilirubin beta-diglucuronide) 1e-07 to 2e-06 M
Rattus norvegicus: enzyme, Abcc2 (Q63120). Source: Transport of monoglucuronosyl and bisglucuronosyl bilirubin by recombinant human and rat multidrug resistance protein 2 (PMID 10421658).
  - ATP + H2O + Bilirubin beta-diglucuronide => Phosphate + Bilirubin beta-diglucuronide + ADP; tissue liver; rate law Michaelis-Menten; recombinant; pH 7.4, 37 °C; Km(Bilirubin beta-diglucuronide) 5e-07 ± 1e-07 M, Vmax 4.4e-09 ± 4.667e-10 mol s^-1 g^-1, Vmax/Km(Bilirubin beta-diglucuronide) 0.008667 ± 0.0004 l g^-1 s^-1, concentration(Bilirubin beta-diglucuronide) 1e-07 to 2e-06 M, concentration(ATP) 0.004 M